Organism: Homo sapiens
Source: CORUM
Cell line: U2OS cells
Purification: coimmunoprecipitation; colocalization
Reference: PMID 22029531

Subunits (2):
- SLC10A1 (solute carrier family 10 member 1): Hepatic sodium/bile acid cotransporter
- SLC10A6 (solute carrier family 10 member 6): Sodium-dependent organic anion transporter

Complex: SLC10A1-SLC10A6 complex
Heteromerization with SLC10A4 decreased SLC10A1-mediated bile salt uptake.
Functions: bile acid:sodium symporter activity; bile acid and bile salt transport; bile acid signaling pathway; regulation of bile acid secretion
